mRNA expression data: BMD+DAD-screening network using Coxnet (left) and ADMMnet (right) methods with mRNA expression data and the integration of mRNA data and CNAs profiles
Combining Pathway Identification and Breast Cancer Survival Prediction via Screening-Network Methods. Antonella Iuliano, et al. Front Genet. 2018;9:206. PMC6011013, F4

mRNA expression data: BMD+DAD-screening network using Coxnet (left) and ADMMnet (right) methods with mRNA expression data and the integration of mRNA data and CNAs profiles. Non isolated genes are represented as nodes in the network, then a link a drawn between two (adjacent) genes when the two genes belong to the same KEGG pathway. We use different colors for KEGG pathways and three colors to identify the type gene: orange color for genes-HEFaIMp-high, green color for genes-HEFaIMp-low, purple color for genes-no-HEFaIMp. Triangular-shaped nodes indicate the genes identified in literature as breast-cancer associated genes. The number of papers is also reported in the triangular nodes.

Text mining of the figure suggests these Homo sapiens genes: ERBB2, CDC7, RRM2, PKMYT1, FMO3, OR2B11, MYL12B, TACR1, ALDH3B2, OR1C1, ADCY2, GLP1R, BCL2, FGFR4, OR5I1
